LINC01115 (Homo sapiens): relations recorded in Comparative Toxicogenomics Database

LINC01115 is affected by Aflatoxin B2 alpha [PMID 30157460]; benzo[a]pyrene [PMID 30157460]; benzo[e]pyrene [PMID 30157460]; methapyrilene [PMID 30157460]; rotenone [PMID 29955902].